Reaction: Phosphatidylethanolamine(16:1(9Z)/18:0) (MNXM1093857) + CoA (MNXM727276) = octadecanoyl-CoA (MNXM1104352) + a 1-acyl-sn-glycero-3-phosphoethanolamine (n-C16:1) (MNXM6601)
Not balanced or not checked.
Compounds:
- Phosphatidylethanolamine(16:1(9Z)/18:0) (MNXM1093857; biggM:pe1619Z180)
- CoA (MNXM727276; chebi:57287), C21H32N7O16P3S, charge -4, SMILES CC(C)(COP(=O)([O-])OP(=O)([O-])OC[C@H]1O[C@@H](N2C=NC3=C2N=CN=C3N)[C@H](O)[C@@H]1OP(=O)([O-])[O-])[C@@H](O)C(=O)NCCC(=O)NCCS
- octadecanoyl-CoA (MNXM1104352; chebi:57394), C39H66N7O17P3S, charge -4, SMILES CCCCCCCCCCCCCCCCCC(=O)SCCNC(=O)CCNC(=O)[C@H](O)C(C)(C)COP(=O)([O-])OP(=O)([O-])OC[C@H]1O[C@@H](N2C=NC3=C2N=CN=C3N)[C@H](O)[C@@H]1OP(=O)([O-])[O-]
- a 1-acyl-sn-glycero-3-phosphoethanolamine (n-C16:1) (MNXM6601; metacycM:CPD0-2151), C21H42NO7P, charge 0, SMILES CCCCCCCCC=CCCCCCC(=O)OC[C@@H](O)COP(=O)([O-])OCC[NH3+]

The same reaction in each source database:
- BiGG: Coenzyme A + Phosphatidylethanolamine(16:1(9Z)/18:0) = Octadecanoyl-coa + 1-Acyl-sn-glycero-3-phosphoethanolamine (n-C16:1)

Names: 2-lysophosphatidylethanolamine O-acyl transferase (16:1(9Z)/18:0)

Source identifiers: BiGG LPEAT_HDE_STC_sn2_c
MetaNetX MNXR159381
